pank1a (ZFIN:ZDB-GENE-040426-2846)
Organism: Danio rerio
Type: Gene Ontology causal activity model

Annotated activities:
- pank1a acts causally upstream of or within response to yeast [PMID 23947337]